A drug

## Properties
* Formula: C13H9F3N2O2
* Exact mass: 282.0616
* Mol weight: 282.22

## Efficacy
* Diuretic

Name of this drug: Triflocin (USAN/INN)
KEGG drug D06230

## Cross-references
* CAS: 13422-16-7
* PubChem: 47207888
* LigandBox: D06230
* NIKKAJI: J8.110H
